Reaction: laminaritriose (MNXM1108366) + beta-D-glucose (MNXM1364060) = Laminaritetraose (MNXM168200) + H2O (WATER)
Mass and charge balanced.
Compounds:
- laminaritriose (MNXM1108366; chebi:55514), C18H32O16, charge 0, SMILES OC[C@H]1O[C@@H](O[C@@H]2[C@@H](O)[C@H](O[C@H]3[C@H](O)[C@@H](CO)OC(O)[C@@H]3O)O[C@H](CO)[C@H]2O)[C@H](O)[C@@H](O)[C@@H]1O
- beta-D-glucose (MNXM1364060; chebi:15903), C6H12O6, charge 0, SMILES OC[C@H]1O[C@@H](O)[C@H](O)[C@@H](O)[C@@H]1O
- Laminaritetraose (MNXM168200; sabiorkM:27468), C24H42O21, charge 0, SMILES OCC1OC(OC2C(O)C(CO)OC(OC3C(O)C(CO)OC(OC4C(O)C(O)OC(CO)C4O)C3O)C2O)C(O)C(O)C1O
- H2O (WATER; mnx:WATER), H2O, charge 0, SMILES [H]O[H]

The same reaction in each source database:
- SABIO-RK: H2O + Laminaritetraose = beta-D-Glucose + Laminaritriose

Names: glucan 1,3-beta-glucosidase; glucan 1,4-beta-glucosidase
EC numbers: 3.2.1.58 (glucan 1,3-beta-glucosidase); 3.2.1.74 (glucan 1,4-beta-glucosidase)
Source identifiers: SABIO-RK 12197
MetaNetX MNXR131148
